adenine and adenosine salvage I (PW002069)

Organism: Escherichia coli K-12 MG1655
Source: ECMDB

Proteins:
Adenosine deaminase (add, b1623, P22333); Probable adenine permease PurP (purP, b3714, P31466); Purine nucleoside phosphorylase deoD-type (deoD, b4384, P0ABP8); Xanthine phosphoribosyltransferase (gpt, b0238, P0A9M5)

Metabolites:
Adenine; Adenosine; Ammonium; Hydrogen ion; Hypoxanthine; Inosine; Inosinic acid; Phosphate; Phosphoribosyl pyrophosphate; Ribose-1-phosphate; Water

Reactions of these enzymes among the pathway's metabolites:
1. Adenosine + Water + Hydrogen Ion => Ammonium + Inosine; enzyme: Adenosine deaminase (add)
2. Hypoxanthine + Phosphoribosyl pyrophosphate => Inosinic acid + Pyrophosphate; enzyme: Xanthine phosphoribosyltransferase (gpt)